Ortholog: spore coat protein JA
KEGG ortholog K06332
Symbol: cotJA

[Functional classification]
* KEGG Orthology (KO) > Not Included in Pathway or Brite > Unclassified: signaling and cellular processes > Cell growth

[Genes in model organisms]
* Bacillus subtilis subsp. subtilis 168: cotJA

[References]
* Henriques AO et al. Characterization of cotJ, a sigma E-controlled operon affecting the polypeptide composition of the coat of Bacillus subtilis spores. J Bacteriol 177:3394-406 (1995) PMID:7768848
